VCAN: pathway-derived functional interactions
Reactome functional interaction network. Organism: Homo sapiens.

VCAN acts on and is acted on by [activation, catalysis, same complex, shared input] FAM20C.
VCAN is acted on by [activation] CD14, FAM20A.
VCAN is acted on by [catalysis] B3GALT6, B3GAT1, B3GAT2, B3GAT3, B4GALT7, CHPF, CHPF2, CHST11, CHST12, CHST13, CHST14, CHST15, CHST3, CHST7, CHST9, CHSY1, CHSY3, CSGALNACT1, CSGALNACT2, DSE, DSEL, UST, XYLT1, XYLT2.
VCAN is acted on by [expression control] TP53.
VCAN is functionally linked, without direction, to [same complex, shared input] TLR2, TNC, TNR.
VCAN is functionally linked, without direction, to [same complex] TLR1.
VCAN is functionally linked, without direction, to [shared input] BCAN, BGN, CSPG4, CSPG5, DCN, NCAN, TLR6.